Equation: a 3-O-[N-acetyl-alpha-D-galactosaminyl]-L-threonyl-[protein] + H2O = N-acetyl-D-galactosamine + L-threonyl-[protein]
Left side:
- a 3-O-[N-acetyl-alpha-D-galactosaminyl]-L-threonyl-[protein]: GENERIC:11689; reactive part a 3-O-[N-acetyl-alpha-D-galactosaminyl]-L-threonine residue (CHEBI:87075)
- H2O [water]: CHEBI:15377; formula H2O, charge 0; SMILES O
Right side:
- N-acetyl-D-galactosamine: CHEBI:28037; formula C8H15NO6, charge 0; SMILES CC(=O)N[C@H]1C(O)O[C@H](CO)[C@H](O)[C@@H]1O
- L-threonyl-[protein]: GENERIC:11060; reactive part L-threonine residue (CHEBI:30013)
Reaction SMILES (left to right): *N[C@H](C(*)=O)[C@@H](C)O[C@H]1O[C@H](CO)[C@H](O)[C@H](O)[C@H]1NC(C)=O.[H]O[H]>>CC(=O)N[C@H]1C(O)O[C@H](CO)[C@H](O)[C@@H]1O.*N[C@H](C(*)=O)[C@@H](C)O
Status: approved, chemically balanced.

Literature: PMID:32367553, PMID:34826537, PMID:31530641, PMID:33742736

Enzyme classification: EC 3.2.1.217, exo-acting protein-alpha-N-acetylgalactosaminidase
Cross-references: MetaCyc RXN-22907
Rhea entry RHEA:70559.
